MNXR195398: undecaprenyl-diphosphate phosphatase

Reaction: undecaprenyl diphosphate + H2O = all-trans-undecaprenyl phosphate + 4 H(+) + phosphate
Mass and charge balanced.
Compounds:
- undecaprenyl diphosphate (MNXM1364680; chebi:53042), C55H92O7P2, charge 0, SMILES CC(C)=CCCC(C)=CCCC(C)=CCCC(C)=CCCC(C)=CCCC(C)=CCCC(C)=CCCC(C)=CCCC(C)=CCCC(C)=CCCC(C)=CCOP(=O)(O)OP(=O)(O)O
- H2O (WATER; mnx:WATER), H2O, charge 0, SMILES [H]O[H]
- all-trans-undecaprenyl phosphate (MNXM1371451; chebi:57654), C55H89O4P, charge -2, SMILES CC(C)=CCC/C(C)=C/CC/C(C)=C/CC/C(C)=C/CC/C(C)=C/CC/C(C)=C/CC/C(C)=C/CC/C(C)=C/CC/C(C)=C/CC/C(C)=C/CC/C(C)=C/COP(=O)([O-])[O-]
- H(+) (MNXM1; mnx:PROTON), H, charge 1, SMILES [H+]
- phosphate (MNXM9; chebi:43474), HO4P, charge -2, SMILES [H]OP(=O)([O-])[O-]
EC numbers: 3.6.1.27 (undecaprenyl-diphosphate phosphatase)

The same reaction in each source database:
- SABIO-RK 5225: H2O + Undecaprenyl diphosphate = Phosphate + Undecaprenyl phosphate
